a holo [ClbK polyketide synthase] (cpd48668) in ModelSEED biochemistry

formula C14H26N3O8PR2S, charge 0; SMILES *[NH2+][C@@H](COP(=O)([O-])OCC(C)(C)[C@@H](O)C(=O)NCCC(=O)NCCS)C(*)=O

MetaCyc ClbK-PKS

Formed in:
- aminomalonyl-[ClbO polyketide synthase] + myristoyl-D-asparaginyl-butan-2-aminyl-malonyl-1-aminocyclopropane-1-carboxyl-acetyl-aminomethyl-1,3-thiazole-4-carboxy-2-(aminomethyl)-1,3-thiazole-4-carboxyl-[ClbK polyketide synthase] <=> CO2 + myristoyl-D-asparaginyl-butan-2-aminyl-malonyl-1-aminocyclopropane-1-carboxyl-acetyl-aminomethyl-1,3-thiazole-4-carboxy-2-(aminomethyl)-1,3-thiazole-4-carboxyl-glycyl-[ClbO polyketide synthase] + a holo [ClbK polyketide synthase] (rxn57864)
- NADP + myristoyl-D-asparaginyl-butan-2-aminyl-malonyl-1-aminocyclopropane-1-carboxyl-acetyl-aminomethyl-1,3-thiazole-4-carboxy-glycyl-[ClbK polyketide synthase] + L-cysteinyl-[ClbK polyketide synthase] <=> H2O + NADPH + 2 H+ + myristoyl-D-asparaginyl-butan-2-aminyl-malonyl-1-aminocyclopropane-1-carboxyl-acetyl-aminomethyl-1,3-thiazole-4-carboxy-2-(aminomethyl)-1,3-thiazole-4-carboxyl-[ClbK polyketide synthase] + a holo [ClbK polyketide synthase] (rxn58200)
Consumed in:
- [ClbG aminomalonyltransferase]-aminomalonyl-L-serine + a holo [ClbK polyketide synthase] <=> apo-ACP (rxn57361)
- cysteine-AMP + a holo [ClbK polyketide synthase] <=> AMP + H+ (rxn57923)
- ATP + L-Cysteine + a holo [ClbK polyketide synthase] <=> PPi + AMP (rxn58349)